Regulated entity: NPLOC4
Type: protein
Organism: Homo sapiens
Identifier: Q8TAT6
Protein name: Nuclear protein localization protein 4 homolog

Curated causal relations that act on it:
1. VCP (Transitional endoplasmic reticulum ATPase) up-regulates the activity of NPLOC4 by binding.
  Evidence (PMID 20442859; Homo sapiens): These findings ascribe specific functions to each of the components of the VCP-UFD1L-NPL4 complex in Vpu-mediated CD4 degradation: VCP energizes the process through ATP binding and hydrolysis, UFD1L binds ubiquitinated CD4 through recognition of K48 Ub chains, and NPL4 stabilizes UFD1L. VCP is thus likely to provide the energy required for extraction of CD4 from membranes.